Regulon: TrpR regulon
Organism: Francisella philomiragia subsp. philomiragia ATCC 25017
Source: RegPrecise 3
Regulator type: Transcription factor
Regulation mode: repressor
Size: 7 genes in 1 operons
Method: comparative genomics reconstruction; positions are relative to the first gene's start codon
Biological process: Tryptophan biosynthesis
Effector: Tryptophan
Regulator family: TrpR
Regulator locus tag: Fphi_0840
Regulog: TrpR - Francisellaceae

Regulated operons:
- trpR-trpE-trpD_a-trpD_b-msrA-FTE_0280-trpC. Site: TGTAATGATGTACCATTACA at -45 (score 7). Genes: trpR (Fphi_0840): trp operon repressor; trpE (Fphi_0839): Anthranilate synthase, aminase component (EC 4.1.3.27); trpD_a (Fphi_0838): Anthranilate synthase, amidotransferase component (EC 4.1.3.27); trpD_b (Fphi_0837): Anthranilate phosphoribosyltransferase (EC 2.4.2.18); msrA (Fphi_0836): Peptide methionine sulfoxide reductase (EC 1.8.4.11); FTE_0280 (Fphi_0835): hypothetical protein; trpC (Fphi_0834): Indole-3-glycerol phosphate synthase (EC 4.1.1.48) / Phosphoribosylanthranilate isomerase (EC 5.3.1.24).
